Source: MetaCyc pathway diagram

Processes:
1. D-galactarate => H2O + 5-dehydro-4-deoxy-D-glucarate
   catalysed by: GarD (needs or is activated by 2-mercaptoethanol, Fe2+) (inhibited by phosphate, diphosphate, cacodylate, citrate, potassium cyanide); D-galactarate dehydratase
2. H+ + 5-dehydro-4-deoxy-D-glucarate => 2,5-dioxopentanoate + H2O + CO2
   catalysed by: KdgD; 5-dehydro-4-deoxy-D-glucarate dehydratase (inhibited by iodoacetate, iodoacetamide, p-chloromercuriphenylsulfonate)
3. H2O + NADP+ + 2,5-dioxopentanoate => NADPH + 2 H+ + 2-oxoglutarate
   catalysed by: α-ketoglutarate semialdehyde dehydrogenase; α-ketoglutarate semialdehyde dehydrogenase (D-glucarate-induced isozyme); LhpG

This is the pathway D-galactarate degradation II

Identifier: PWY-6497
